N(7)-methylguanine-tRNA biosynthesis in Bartonella bacilliformis (strain ATCC 35685 / KC583 / Herrer 020/F12,63)

Class: tRNA modification

Member: tRNA (guanine-N(7)-)-methyltransferase, gene trmB (BARBAKC583_1250), UniProt A1UU46, EC 2.1.1.33
  guanosine(46) in tRNA + S-adenosyl-L-methionine = N(7)-methylguanosine(46) in tRNA + S-adenosyl-L-homocysteine [RHEA:42708]
  Evidence for the pathway: by sequence model
